Target: SLC20A2
Organism: Homo sapiens
Identifier: Q08357
Protein name: Sodium-dependent phosphate transporter 2

Regulation collected from pathway and interaction resources:
- AR (Androgen receptor) regulates transcription of SLC20A2 [HTRIdb; PMID 20610535]
- E2F4 (Transcription factor E2F4) regulates transcription of SLC20A2 [HTRIdb; PMID 17531812]
- FOXP3 (Forkhead box protein P3) regulates transcription of SLC20A2 [HTRIdb; PMID 20554955]

Intercellular roles and location: cell surface, extracellular, intracellular, plasma membrane, receptor, transmembrane, transporter